SLCO2A1
Organism: Homo sapiens
Protein name: Solute carrier organic anion transporter family member 2A1

Ligands in cell-cell communication lists:
1. Arachidonic acid: listed by MEBOCOST; metabolite transporter